Schematic diagram of RIPK1 domains, interacting proteins, post-translational modifications, and the catalytic enzymes that read or write these modifications
Necroptosis in development and diseases. Bing Shan, et al. Genes Dev. 2018 Mar 1;32(5-6):327-340. PMC5900707, F1

A schematic diagram of RIPK1 domains, interacting proteins, post-translational modifications, and the catalytic enzymes that read or write these modifications. RIPK1 contains an N-terminal kinase domain, an intermediate domain with a RIP homotypic interaction motif (RHIM), and a C-terminal DD. The phosphorylation and ubiquitination sites as well as types of ubiquitin linkages on RIPK1 are indicated together with their respective catalytic enzymes. K63 ubiquitination chains on Lys377 mediate the recruitment of TAB2/3 and the activation of transforming growth factor-β-activated kinase 1 (TAK1), which in turn phosphorylates IKKs for activating the NF-κB pathway. M1 ubiquitination of RIPK1 is regulated by the linear ubiquitination assembly complex (LUBAC) and the deubiqutinating complex CYLD/SPATA2. The ubiquitin-binding proteins ABIN-1, Optineurin (OPTN), and NEMO, each carrying a UBAN motif that can bind with the linear ubiquitination chains, play important roles in regulating the activation of RIPK1. The RHIM motif of RIPK1 is required for binding with RIPK3 to mediate necroptosis and may also interact with TRIF, DAI, and Toll-like receptors to promote inflammation. Autophosphorylation of Ser166 is a biomarker for RIPK1 activation. The small molecule Nec-1s is caged in a hydrophobic pocket between the N and C lobes of the kinase domain and forms an H bond between its nitrogen atom and the hydroxyl oxygen of Ser161 on the activation loop to inhibit the activation of RIPK1. The cleavage of RIPK1 after Asp324 by caspase-8 or the phosphorylation on Ser320/331/333/335 in human RIPK1 and Ser321/332/334/336 in murine RIPK1 by TAK1 or MK2 leads to the suppression of RIPK1 activation. E3 ligase Pellino 1 (PELI1) mediates K63 ubiquitination on Lys115 of activated RIPK1 to promote complex IIb formation and necroptosis. The DD is not only crucial for the initiation of TNFR1 signaling but also indispensable for RIPK1 activation by mediating RIPK1 dimerization during the transition from complex I to complex II.

Automatic matches of the figure's words to Homo sapiens gene names (unchecked): RIPK3, RIPK1, TAB2, SPATA2, CYLD, TRADD, TRAF2, PELI1, OPTN
